Map3k1 (MGI:MGI:1346872)
GO-CAM causal activity model. Organism: Mus musculus.

Annotated activities:
- Map3k1 has JUN kinase kinase kinase activity [PMID 14967141]
- Map3k1 has cytoskeletal protein binding [PMID 25224220]
- Map3k1 acts causally upstream of or within wound healing [PMID 12941696]
- Map3k1 acts causally upstream of or within eyelid development in camera-type eye [PMID 25224220]
- Map3k1 acts causally upstream of or within JNK cascade [PMID 14967141]
- Map3k1 acts causally upstream of or within apoptotic mitochondrial changes (occurs in fibroblast; occurs in embryo) [PMID 15882989]
- Map3k1 acts causally upstream of or within transforming growth factor beta receptor signaling pathway [PMID 12941696]
- Map3k1 acts causally upstream of or within positive regulation of actin filament polymerization [PMID 25224220]
- Map3k1 acts causally upstream of or within camera-type eye development (results in development of eyelid) [PMID 12941696]
- Map3k1 acts causally upstream of or within morphogenesis of an epithelial sheet [PMID 25224220]
- Map3k1 acts causally upstream of or within epithelial cell morphogenesis (occurs in upper eyelid; results in morphogenesis of epithelial cell) [PMID 23201579]
- Map3k1 acts causally upstream of or within regulation of cell migration [PMID 12941696]
- Map3k1 acts causally upstream of or within eyelid development in camera-type eye (occurs in upper eyelid) [PMID 23201579]
- Map3k1 has protein binding; input Axin1 [PMID 12826667]
- Map3k1 has protein binding [PMID 17681137]
- Map3k1 has protein kinase activity [PMID 15001576]
Other statements:
- Map3k1 (located in tight junction) [GO_REF:0000008]
- Map3k1 (part of filamentous actin) [PMID 25224220]